PPARG activation leading to intrahepatic cholestasis
Adverse outcome pathway 421, AOP-Wiki. Short name: 1

Events in order:
1. Key event: Altered gene expression, NRF2 dependent antioxidant pathway [molecular level]